ETS2-FOS-JUN complex

Organism: Homo sapiens

Subunits:
Protein C-ets-2 (ETS2, UniProt P15036). Transcription factor activating transcription. Binds specifically the DNA GGAA/T core motif (Ets-binding site or EBS) in gene promoters and stimulates transcription.
Proto-oncogene c-Fos (FOS, UniProt P01100). Nuclear phosphoprotein which forms a tight but non-covalently linked complex with the JUN/AP-1 transcription factor. In the heterodimer, FOS and JUN/AP-1 basic regions each seems to interact with symmetrical DNA half sites. On TGF-beta activation, forms a multimeric SMAD3/SMAD4/JUN/FOS complex at the AP1/SMAD-binding site to regulate TGF-beta-mediated signaling. Has a critical function in regulating the development of cells destined to form and maintain the skeleton. It is thought to have an important role in signal transduction, cell proliferation and differentiation. In growing cells, activates phospholipid synthesis, possibly by activating CDS1 and PI4K2A. This activity requires Tyr-dephosphorylation and association with the endoplasmic reticulum.
Transcription factor AP-1 (JUN, UniProt P05412). Transcription factor that recognizes and binds to the enhancer heptamer motif 5'-TGA[CG]TCA-3'. Promotes activity of NR5A1 when phosphorylated by HIPK3 leading to increased steroidogenic gene expression upon cAMP signaling pathway stimulation. Involved in activated KRAS-mediated transcriptional activation of USP28 in colorectal cancer (CRC) cells (PubMed:24623306). Binds to the USP28 promoter in colorectal cancer (CRC) cells (PubMed:24623306).